UMP biosynthesis via salvage pathway in Mycoplasma capricolum subsp. capricolum (strain California kid / ATCC 27343 / NCTC 10154)

Class: Pyrimidine metabolism

Sub-pathway: UMP from uracil
Step 1 of 1: Uracil phosphoribosyltransferase, gene upp (MCAP_0076), UniProt Q2ST42, EC 2.4.2.9
  UMP + diphosphate = 5-phospho-alpha-D-ribose 1-diphosphate + uracil [RHEA:13017]
  Cofactors: Mg(2+)
  Regulation: Allosterically activated by GTP.
  Evidence for the pathway: by sequence model
